Relations of Homo sapiens TSGA10IP in Comparative Toxicogenomics Database, through Pathway Commons

TSGA10IP is affected by 3,3',5,5'-tetrabromobisphenol A [PMID 31326446]; aristolochic acid A [PMID 33212167]; benzo[a]pyrene [PMID 27901495]; bis(2-ethylhexyl) phthalate [PMID 31163220]; ethylparaben [PMID 37690743]; temozolomide [PMID 31758290]; triclosan [PMID 30510588]; valproic acid [PMID 29154799].